Pathway: siroheme biosynthesis
Organism: Neisseria meningitidis serogroup A / serotype 4A (strain DSM 15465 / Z2491)

Class: Porphyrin-containing compound metabolism

Sub-pathway: precorrin-2 from uroporphyrinogen III
Step 1 of 1: Siroheme synthase, gene cysG (NMA1367), UniProt P57001, EC 2.1.1.107, 1.3.1.76, 4.99.1.4
  uroporphyrinogen III + 2 S-adenosyl-L-methionine = precorrin-2 + 2 S-adenosyl-L-homocysteine + H(+) [RHEA:32459]
  precorrin-2 + NAD(+) = sirohydrochlorin + NADH + 2 H(+) [RHEA:15613]
  siroheme + 2 H(+) = sirohydrochlorin + Fe(2+) [RHEA:24360]
  Function: Multifunctional enzyme that catalyzes the SAM-dependent methylations of uroporphyrinogen III at position C-2 and C-7 to form precorrin-2 via precorrin-1. Then it catalyzes the NAD-dependent ring dehydrogenation of precorrin-2 to yield sirohydrochlorin. Finally, it catalyzes the ferrochelation of sirohydrochlorin to yield siroheme.
  Evidence for the pathway: by sequence model

Sub-pathway: sirohydrochlorin from precorrin-2
Step 1 of 1: Siroheme synthase, gene cysG (NMA1367), UniProt P57001, EC 2.1.1.107, 1.3.1.76, 4.99.1.4
  uroporphyrinogen III + 2 S-adenosyl-L-methionine = precorrin-2 + 2 S-adenosyl-L-homocysteine + H(+) [RHEA:32459]
  precorrin-2 + NAD(+) = sirohydrochlorin + NADH + 2 H(+) [RHEA:15613]
  siroheme + 2 H(+) = sirohydrochlorin + Fe(2+) [RHEA:24360]
  Function: Multifunctional enzyme that catalyzes the SAM-dependent methylations of uroporphyrinogen III at position C-2 and C-7 to form precorrin-2 via precorrin-1. Then it catalyzes the NAD-dependent ring dehydrogenation of precorrin-2 to yield sirohydrochlorin. Finally, it catalyzes the ferrochelation of sirohydrochlorin to yield siroheme.
  Evidence for the pathway: by sequence model

Sub-pathway: siroheme from sirohydrochlorin
Step 1 of 1: Siroheme synthase, gene cysG (NMA1367), UniProt P57001, EC 2.1.1.107, 1.3.1.76, 4.99.1.4
  uroporphyrinogen III + 2 S-adenosyl-L-methionine = precorrin-2 + 2 S-adenosyl-L-homocysteine + H(+) [RHEA:32459]
  precorrin-2 + NAD(+) = sirohydrochlorin + NADH + 2 H(+) [RHEA:15613]
  siroheme + 2 H(+) = sirohydrochlorin + Fe(2+) [RHEA:24360]
  Function: Multifunctional enzyme that catalyzes the SAM-dependent methylations of uroporphyrinogen III at position C-2 and C-7 to form precorrin-2 via precorrin-1. Then it catalyzes the NAD-dependent ring dehydrogenation of precorrin-2 to yield sirohydrochlorin. Finally, it catalyzes the ferrochelation of sirohydrochlorin to yield siroheme.
  Evidence for the pathway: by sequence model
